EC 4.2.3.204: valerianol synthase

Reaction catalysed:
- (2E,6E)-farnesyl diphosphate + H2O = valerianol + diphosphate
Comments:
- The enzyme was characterized from the trees Camellia hiemalis and Camellia sinensis (black tea).
- The enzyme from Camellia hiemalis produces (2Z,6E)-hedycaryol as a minor product.
Class: Lyases (EC 4.-.-.-) > Carbon-oxygen lyases (EC 4.2.-.-) > Acting on phosphates (EC 4.2.3.-)
Rhea reactions: (2E,6E)-farnesyl diphosphate + H2O = valerianol + diphosphate (RHEA:60424)
Cofactors recorded on its proteins: Mg(2+) (7)
Pathways recorded on its proteins:
- Secondary metabolite biosynthesis; terpenoid biosynthesis (7)

Swiss-Prot proteins (7 in 2 organisms):
- Camellia hiemalis (Camellia): TPS1A (A0A348AUV5), TPS1B (A0A348AUV6), TPS1C (A0A348AUV7), TPS1E (A0A348AUV9), TPS1F (A0A348AUW0), TPS1G (A0A348AUW1)
- Camellia sinensis (Tea plant) (Thea sinensis): TPS8 (A0A167V661)
